Pathway figure: Metabolic map of Ca
Paper: Revealing the metabolic capacity of Streblomastix strix and its bacterial symbionts using single-cell metagenomics. Sebastian C. Treitli, et al. Proc Natl Acad Sci U S A. 2019 Sep 24;116(39):19675-19684. PMC6765251, F5

Caption: Metabolic map of Ca. O. streblomastigis reconstructed from the draft genome. Links to the pathways of amino acid biosynthesis are shown in blue, and links to the vitamin and cofactor biosynthesis are shown in green. Dashed arrows indicate pathways that are lacking one or more essential genes. Menaquinone is shown in red because the biosynthetic pathway is incomplete. ABC, ATP-binding cassette transporter; AcCoA, acetyl-coenzyme A; AcP, acetyl phosphate; amt, ammonia transporter; BCAA, branched-chain amino acid; CoA, coenzyme A; DHAP, dihydroxyacetone phosphate; Fdx ox, oxidized ferredoxin; Fdx red, reduced ferredoxin; Frd, fumarate reductase; Fru6P, fructose-6-phosphate; Fum, fumarate; G3P, glycerate 3-phosphate; Ga3P, glyceraldehyde 3-phosphate; Glc, glucose; Mal, malate; MQ, menaquinone; 2OG, 2-oxoglutarate; OxAc, oxaloacetate; PRPP, phosphoribosyl pyrophosphate; Pyr, pyruvate; Rha, rhamnose; Sec, general secretion system; Suc, succinate; Xyl, xylose.
